Regulon: NagR regulon
Species: Enterococcus faecalis V583
Database: RegPrecise 3
Biological process: N-acetylglucosamine utilization
Effector: N-acetylglucosamine-6-phosphate
Regulator family: GntR/Others
Regulator locus tag: EF1328
Regulog: NagR - Enterococcaceae
Regulator type: Transcription factor
Size: 7 genes in 7 operons
Method: comparative genomics reconstruction; positions are relative to the first gene's start codon

Regulated operons:
Operon pgi
  Site: CAATTGGTCTATCCAAAAGA at -92 (score 4.2)
  pgi (EF1416): Glucose-6-phosphate isomerase (EC 5.3.1.9)
Operon nagA
  Site: TAAAAGGTCTACACCATTTC at -82 (score 4.6)
  nagA (EF1317): N-acetylglucosamine-6-phosphate deacetylase (EC 3.5.1.25)
Operon glmU
  Site: AAAATGGTCCATTCCATTTT at -194 (score 4.9)
  glmU (EF0059): N-acetylglucosamine-1-phosphate uridyltransferase (EC 2.7.7.23) / Glucosamine-1-phosphate N-acetyltransferase (EC 2.3.1.157)
Operon nagB
  Site: TAATTGGACTATACCAAAAT at -42 (score 5.6)
  nagB (EF0466): Glucosamine-6-phosphate deaminase (EC 3.5.99.6)
Operon glmS
  Site: TTAAAGAACTAGACCAATTT at -338 (score 4.9)
  glmS (EF2151): Glucosamine--fructose-6-phosphate aminotransferase [isomerizing] (EC 2.6.1.16)
Operon fbp
  Site: AAATTGGTATATACGAAAAA at -37 (score 5.2)
  fbp (EF1503): Fructose-1,6-bisphosphatase, Bacillus type (EC 3.1.3.11)
Operon nagR
  Site: TACACGGTCTATACCAGTTA at -58 (score 5)
  nagR (EF1328): Transcriptional regulator, GntR family
